leucine metabolism (BRENDA pathway; reactions matched in BKMS-react)

- methylcrotonoyl-CoA carboxylase (EC 6.4.1.4) [Homo sapiens MCCC1, MCCC2; Mus musculus Mccc1, Mccc2; Arabidopsis thaliana MCCA, MCCB]; geranoyl-CoA carboxylase (EC 6.4.1.5): ATP + 3-methylcrotonoyl-CoA + HCO3- + H+ = ADP + phosphate + 3-methylglutaconyl-CoA
   note: natural substrates
   ids: KEGG R04138; MetaCyc METHYLCROTONYL-COA-CARBOXYLASE-RXN; SABIO-RK 3859; BRENDA BR156
- alcohol dehydrogenase (EC 1.1.1.1) [Homo sapiens ADH1A, ADH1B, ADH1C, ADH6, ADH7, ADH5; Mus musculus Adh1, Adh7, Adh5; Saccharomyces cerevisiae S288C ADH1, ADH2, ADH3, ADH4, ADH5, SFA1; Escherichia coli K-12 yiaY, adhE, adhP, eutG, frmA; Arabidopsis thaliana ADH1, At1g22430, At1g22440, At1g32780, At1g64710, At4g22110, At5g24760, At5g42250, ADH2]; alcohol dehydrogenase (NADP+) (EC 1.1.1.2) [Homo sapiens AKR1A1, AKR7A3; Mus musculus Akr1a1; Saccharomyces cerevisiae S288C ADH6, ADH7, YPR1; Escherichia coli K-12 ahr, dkgA, dkgB, gpr, yahK, yeaE, yqhD]; 3-methylbutanal reductase (EC 1.1.1.265) [Saccharomyces cerevisiae S288C GRE2]: 3-methylbutanol + NAD+ = 3-methylbutanal + NADH + H+
   note: see R05686 (NADPH); natural substrates
   ids: KEGG R05685; MetaCyc 1.1.1.265-RXN_WOP,RXN-7693; SABIO-RK 5281; BRENDA BR26045_WOP
- leucine 2,3-aminomutase (EC 5.4.3.7): (2S)-alpha-leucine = (3R)-beta-leucine
   note: natural substrates
   ids: KEGG R01091; MetaCyc LEUCINE-23-AMINOMUTASE-RXN; BRENDA BR31,BS1198
- alanine dehydrogenase (EC 1.4.1.1) [Bacillus subtilis subsp. subtilis str. 168 ald]; phenylalanine dehydrogenase (EC 1.4.1.20); valine dehydrogenase (NAD+) (EC 1.4.1.23); valine dehydrogenase (NADP+) (EC 1.4.1.8); leucine dehydrogenase (EC 1.4.1.9) [Bacillus subtilis subsp. subtilis str. 168 yqiT]: L-leucine + H2O + NAD+ = 4-methyl-2-oxopentanoate + NH3 + NADH + H+
   note: natural substrates
   ids: KEGG R01088; MetaCyc LEUCINE-DEHYDROGENASE-RXN; SABIO-RK 1350; BRENDA BR33798
- aspartate transaminase (EC 2.6.1.1) [Homo sapiens GOT1L1, GOT1, GOT2; Mus musculus Got1l1, Got1, Got2; Saccharomyces cerevisiae S288C AAT2, AAT1; Escherichia coli K-12 aspC; Arabidopsis thaliana ASP1, ASP2, ASP3, ASP4, ASP5, PAT; Bacillus subtilis subsp. subtilis str. 168 aspB, yhdR]; alanine transaminase (EC 2.6.1.2) [Homo sapiens GPT, GPT2; Mus musculus Gpt, Gpt2; Saccharomyces cerevisiae S288C ALT1; Escherichia coli K-12 alaA, alaC; Arabidopsis thaliana ALAAT1, ALAAT2, GGAT1, GGAT2]; 2-aminoadipate transaminase (EC 2.6.1.39) [Homo sapiens AADAT; Mus musculus Aadat; Saccharomyces cerevisiae S288C ARO8]; branched-chain-amino-acid transaminase (EC 2.6.1.42) [Homo sapiens BCAT1, BCAT2; Mus musculus Bcat1, Bcat2; Saccharomyces cerevisiae S288C BAT1, BAT2; Escherichia coli K-12 ilvE; Arabidopsis thaliana BCAT1, BCAT2, BCAT3, BCAT5, BCAT6; Bacillus subtilis subsp. subtilis str. 168 ilvE, ilvK]; tyrosine transaminase (EC 2.6.1.5) [Homo sapiens TAT; Mus musculus Tat; Arabidopsis thaliana ISS1, TAT]; aromatic-amino-acid transaminase (EC 2.6.1.57) [Saccharomyces cerevisiae S288C ARO8, ARO9; Escherichia coli K-12 tyrB]; leucine transaminase (EC 2.6.1.6); 2-aminohexanoate transaminase (EC 2.6.1.67); methionine transaminase (EC 2.6.1.88) [Escherichia coli K-12 ybdL; Arabidopsis thaliana BCAT3, BCAT4, ISS1]; histidinol-phosphate transaminase (EC 2.6.1.9) [Saccharomyces cerevisiae S288C HIS5; Escherichia coli K-12 hisC; Arabidopsis thaliana HISN6A, HISN6B; Bacillus subtilis subsp. subtilis str. 168 hisC]: L-leucine + 2-oxoglutarate = 4-methyl-2-oxopentanoate + L-glutamate
   note: natural substrates
   ids: KEGG R01090; MetaCyc BRANCHED-CHAINAMINOTRANSFERLEU-RXN; SABIO-RK 1352; BRENDA BR47691
- leucine-tRNA ligase (EC 6.1.1.4) [Homo sapiens LARS1, LARS2; Mus musculus Lars1, Lars2; Saccharomyces cerevisiae S288C CDC60, NAM2; Escherichia coli K-12 leuS; Arabidopsis thaliana At1g09620, EMB2369; Bacillus subtilis subsp. subtilis str. 168 leuS]: ATP + L-leucine + tRNALeu = AMP + diphosphate + L-leucyl-tRNALeu
   note: natural substrates
   ids: KEGG R03657; SABIO-RK 412; BRENDA BR55
- methylglutaconyl-CoA hydratase (EC 4.2.1.18) [Homo sapiens AUH; Mus musculus Auh]: (S)-3-hydroxy-3-methylglutaryl-CoA = trans-3-methylglutaconyl-CoA + H2O
   note: natural substrates
   ids: KEGG R02085; MetaCyc METHYLGLUTACONYL-COA-HYDRATASE-RXN; SABIO-RK 2095; BRENDA BR3388
- hydroxymethylglutaryl-CoA lyase (EC 4.1.3.4) [Homo sapiens HMGCLL1, HMGCL; Mus musculus Hmgcll1, Hmgcl; Arabidopsis thaliana HMGCL; Bacillus subtilis subsp. subtilis str. 168 yngG]: (S)-3-Hydroxy-3-methylglutaryl-CoA = acetyl-CoA + acetoacetate
   note: natural substrates
   ids: KEGG R01360; MetaCyc HYDROXYMETHYLGLUTARYL-COA-LYASE-RXN; SABIO-RK 1564; BRENDA BR395,BS416230
- 3-isopropylmalate dehydratase (EC 4.2.1.33) [Saccharomyces cerevisiae S288C LEU1; Escherichia coli K-12 leuC, leuD; Arabidopsis thaliana IIL1, SSU2, SSU3, SSU1; Bacillus subtilis subsp. subtilis str. 168 leuC, leuD]; no enzyme assigned: (2R,3S)-3-isopropylmalate = 2-isopropylmaleate + H2O
   note: Catalyzes the isomerization between (2R,3S)-3-isopropylmalate and 3-hydroxy-4-methyl-3-carboxypentanoate, via the formation of (2S)-2 isopropylmaleate.; natural substrates
   ids: KEGG R03968,R04001; MetaCyc 3-ISOPROPYLMALISOM-RXN,RXN-8991; SABIO-RK 3704,3736; BRENDA BR413,BR49521,BS1964
- no enzyme assigned; 3-isopropylmalate dehydrogenase (EC 1.1.1.85) [Saccharomyces cerevisiae S288C LEU2; Escherichia coli K-12 leuB; Arabidopsis thaliana IMDH1, IMDH2, IMDH3; Bacillus subtilis subsp. subtilis str. 168 leuB]: (2R,3S)-3-isopropylmalate + NAD+ = (2S)-2-isopropyl-3-oxosuccinate + NADH + H+
   note: subsequently R01652; natural substrates
   ids: KEGG R04426; MetaCyc 3-ISOPROPYLMALDEHYDROG-RXN; BRENDA BR47597,BS371258,BS373119
- 2-isopropylmalate synthase (EC 2.3.3.13) [Saccharomyces cerevisiae S288C LEU4, LEU9; Escherichia coli K-12 leuA; Arabidopsis thaliana IPMS1, IPMS2; Bacillus subtilis subsp. subtilis str. 168 leuA]; methylthioalkylmalate synthase (EC 2.3.3.17) [Arabidopsis thaliana MAM1, MAM2, MAM3]: acetyl-CoA + 3-methyl-2-oxobutanoate + H2O = (2S)-2-isopropylmalate + CoA
   note: natural substrates
   ids: KEGG R01213; MetaCyc 2-ISOPROPYLMALATESYN-RXN; SABIO-RK 545; BRENDA BR47381,BS353415,BS375022,BS438748
- (R)-2-hydroxy-4-methylpentanoate CoA-transferase (EC 2.8.3.24): 4-methylpentanoyl-CoA + (R)-2-hydroxy-4-methylpentanoate = 4-methylpentanoate + (R)-2-hydroxy-4-methylpentanoyl-CoA
   note: natural substrates
   ids: MetaCyc RXN-16246; BRENDA BR51714
- (R)-2-hydroxyisocaproate CoA transferase (EC 2.8.3.B1): 4-methylpent-2-enoyl-CoA + (R)-2-hydroxy-4-methylpentanoate = 4-methylpent-2-enoate + (R)-2-hydroxy-4-methylpentanoyl-CoA
   note: natural substrates
   ids: BRENDA BR51452
- 3-methyl-2-oxobutanoate dehydrogenase (ferredoxin) (EC 1.2.7.7); indolepyruvate ferredoxin oxidoreductase (EC 1.2.7.8): 2-ketoisocaproate + CoA + oxidized ferredoxin = S-(3-methylbutanoyl)-CoA + CO2 + reduced ferredoxin
   note: natural substrates, generic, protein
   ids: KEGG R08566; MetaCyc RXN-19534; BRENDA BS359415
- trans-2-enoyl-CoA reductase (NAD+) (EC 1.3.1.44): acyl-CoA + NAD+ = trans-didehydroacyl-CoA + NADH + H+
   note: general reaction; natural substrates, generic
   ids: KEGG R00384; BRENDA BR36826,BS370148
- isovaleryl-CoA dehydrogenase (EC 1.3.8.4) [Homo sapiens IVD; Mus musculus Ivd; Arabidopsis thaliana IVD]; medium-chain acyl-CoA dehydrogenase (EC 1.3.8.7) [Homo sapiens ACAD9, ACADL, ACADM; Mus musculus Acad9, Acadl, Acadm; Escherichia coli K-12 fadE]: isovaleryl-CoA + FAD = 3-methylcrotonyl-CoA + FADH2
   note: natural substrates
   ids: KEGG R04095; SABIO-RK 3822; BRENDA BS424839
-  (EC SPONTANEOUS); spontaneous reaction (EC 0.0.0.0); 3-isopropylmalate dehydrogenase (EC 1.1.1.85) [Saccharomyces cerevisiae S288C LEU2; Escherichia coli K-12 leuB; Arabidopsis thaliana IMDH1, IMDH2, IMDH3; Bacillus subtilis subsp. subtilis str. 168 leuB]: (2S)-2-isopropyl-3-oxosuccinate + H+ = 4-methyl-2-oxopentanoate + CO2
   note: spontaneous (following EC 1.1.1.85 or R04426 reaction); natural substrates
   ids: KEGG R01652; MetaCyc RXN-7800; BRENDA BR52894
- (R)-2-hydroxyisocaproyl-CoA dehydratase (EC 4.2.1.157): (R)-2-hydroxy-4-methylpentanoyl-CoA = 4-methylpent-2-enoyl-CoA + H2O
   note: natural substrates
   ids: MetaCyc RXN-16247; SABIO-RK 15549; BRENDA BR51460
Gene names in square brackets are Swiss-Prot proteins with that EC number.